Automatic matches of the figure's words to Homo sapiens gene names (unchecked): FGF21, TFAM, MT-CYB, MT-CO3

Caption: Interactions between the mitochondrion and nucleus. (1) The proteins encoded by the nuclear genome that enter the mitochondria (the red part of the complex) are essential for the construction of all complexes of the electron transport chain (red dashed lines). The proteins encoded by the mitochondrial genome (the blue part of the complex) are very important for Complex I, III, IV, and V (blue dashed lines). In addition, the proteins encoded by both genomes are also important for the ribosomes in the mitochondria. (2) Anterograde (nucleus to mitochondria) signaling pathway regulates mitochondrial gene expression through the nuclear-encoded transcription factors (TFs, TFAM and TFB that bind the mtDNA), nuclear receptors (NRs) and ncRNAs. (3) Retrograde (mitochondria-to-nucleus) signaling pathway enables the nucleus to sense mitochondrial health through retrograde signals such as Ca2+, ROS, acetyl coenzyme A (Acetyl-CoA), mitochondria microRNAs (mitomiRs), mitochondria long non-coding RNAs (mitolncRNAs), humanin (HN), fibroblast growth factor 21 (FGF21) and mitochondrial unfolded protein response (mtUPR). (4) Cytoplasmic translation of mitochondrial mRNA (mPACT) can generate new peptides (such as CYTB-187AA), which regulate SLC25A3 and affect ATP production
Paper: Gatekeepers of the Germ Line: How Mitochondria Shape Reproductive Evolution in Metazoans. Yu-Tong Sun, et al. Biology (Basel). 2025 Dec;14(12). PMC12730909, F4
Pathway figure: Interactions between the mitochondrion and nucleus
